ZDB-PUB-171226-1
Organism: Danio rerio
Type: Gene Ontology causal activity model

Activities:
1. RNA polymerase II cis-regulatory region sequence-specific DNA binding, enabled by mixl1 [PMID 29275993]
   input: dusp4 [PMID 29275993]
   occurs in: chromatin [PMID 29275993]
   part of: DNA-binding transcription activator activity, RNA polymerase II-specific [PMID 29275993]

2. nodal signaling pathway
   is causally upstream of step 4 (mixl1 DNA-binding transcription activator activity, RNA polymerase II-specific) [PMID 29275993]; step 3 (smad2 RNA polymerase II cis-regulatory region sequence-specific DNA binding) [PMID 29275993]

3. RNA polymerase II cis-regulatory region sequence-specific DNA binding, enabled by smad2 [PMID 29275993]
   input: dusp4 [PMID 29275993]
   occurs in: chromatin [PMID 29275993]
   directly positively regulates (+) step 5 (dusp4 MAP kinase tyrosine/serine/threonine phosphatase activity) [PMID 29275993]

4. DNA-binding transcription activator activity, RNA polymerase II-specific, enabled by mixl1 [PMID 29275993]
   input: dusp4 [PMID 29275993]
   part of: positive regulation of transcription by RNA polymerase II (input dusp4) [PMID 29275993]
   indirectly positively regulates (+) step 5 (dusp4 MAP kinase tyrosine/serine/threonine phosphatase activity) [PMID 29275993]

5. MAP kinase tyrosine/serine/threonine phosphatase activity, enabled by dusp4 [GO_REF:0000043, PMID 29275993]
   part of: negative regulation of ERK1 and ERK2 cascade (part of negative regulation of fibroblast growth factor receptor signaling pathway (part of negative regulation of endodermal cell differentiation)) [PMID 29275993]; negative regulation of endodermal cell differentiation [PMID 29275993]

Gene products: dusp4, mixl1, smad2